Organism: Arabidopsis thaliana
Source: PlantGSEA

Genes (24):
LPAT2, GPAT8, AT3G11325, GPAT6, ATS2, AT4G26770, LPLAT2, GPAT7, ATS1, GPAT2, GPAT9, LPLAT1, CDS4, LPAT3, AT4G24160, CDS2, GPAT1, GPAT4, GPAT5, GPAT3, LPAT4, LPAT5, CDS5, CDS1

Gene list: CDP-DIACYLGLYCEROL_BIOSYNTHESIS_I
CDP-diacylglycerol biosynthesis I
Collection: other
